Emergence of MUC1 in Mammals for Adaptation of Barrier Epithelia
Emergence of MUC1 in Mammals for Adaptation of Barrier Epithelia. Donald W. Kufe. Cancers (Basel). 2022 Oct;14(19):4805. PMC9564314, F5

The MUC1-C cytoplasmic domain (CD) functions as a node (NODE 1) in auto-induction of the WNT/β-catenin signaling pathway. The 72 aa MUC1-C/CD includes a serine-rich motif (aa 50–59, SAGNGGSSLS; SRM) that interacts directly with the β-catenin Armadillo repeats []. This interaction contributes to stabilization of β-catenin and is regulated by upstream phosphorylation of (i) T-41 by PKCδ [], (ii) S-44 by GSK3β [], and (iii) Y-46 by EGFR and SRC [,]. The MUC1-C/CD CQC motif is necessary for interactions with certain proteins that are mediated by disulfide bonds []. In this way, the MUC1-C/CD CQC motif binds to the TCF4 E-tail [], facilitating the formation of β-catenin/TCF4 complexes that activate CCND1 and MYC. MUC1-C forms auto-inductive circuits with β-catenin/TCF4 and MYC in sustaining activation of this node. Notably, the CQC motif Cys residues are subject to palmitoylation [], which could preclude their capacity to form disulfide bonds and function in this and other auto-inductive nodes.

Text mining of the figure suggests these Homo sapiens genes: TCF4, CTNNB1, CCND1, MYC, MUC1, EGFR, SRC, SRM
